A drug

Properties:
  Formula: C17H19N3. HCl
  Exact mass: 301.1346
  Mol weight: 301.81

Efficacy:
  Antiallergic, H1 receptor antagonist

Targets:
  HRH1

Pathways of the targets:
  Calcium signaling pathway (hsa04020)
  Neuroactive ligand-receptor interaction (hsa04080)

Interactions:
  Drug interaction

Class:
  Anti-allergic agent
  DG01557  Histamine receptor antagonist
  DG01482  Histamine receptor H1 antagonist

The drug described above: Antazoline hydrochloride
KEGG drug D07459
Also called: Phenazolinum (TN)

Classification:
  Anatomical Therapeutic Chemical (ATC) classification > R RESPIRATORY SYSTEM > R01 NASAL PREPARATIONS > R01A DECONGESTANTS AND OTHER NASAL PREPARATIONS FOR TOPICAL USE > R01AC Antiallergic agents, excl. corticosteroids > R01AC04 Antazoline
  Anatomical Therapeutic Chemical (ATC) classification > R RESPIRATORY SYSTEM > R06 ANTIHISTAMINES FOR SYSTEMIC USE > R06A ANTIHISTAMINES FOR SYSTEMIC USE > R06AX Other antihistamines for systemic use > R06AX05 Antazoline
  Drug groups > Anti-allergic agent > DG01557  Histamine receptor antagonist > DG01482  Histamine receptor H1 antagonist > DG01037  Antazoline
  Target-based classification of drugs > G Protein-coupled receptors > Rhodopsin family > Histamine > HRH1

Comment:
  ATC code: R01AC04 R06AX05
  Chemical structure group: DG01037

Cross-references:
  CAS: 2508-72-7
  PubChem: 51091790
  LigandBox: D07459
  J-GLOBAL: J334.650A
